Data on one enzyme class from the literature (BRENDA) (part 1 of 26)
Reaction: [a protein]-tyrosine phosphate + H2O = [a protein]-tyrosine + phosphate

Enzyme: EC 3.1.3.48: protein-tyrosine-phosphatase.
Class: Hydrolases > Acting on ester bonds > Phosphoric-monoester hydrolases
Synonyms: More, CD45, FLP1, HCP, HPTPbeta, IAR, islet cell antigen-related PTP, LCA, LMW-PTP, LRP, phosphatase, phosphotyrosine, phosphatase, phosphoprotein (phosphotyrosine), phosphoprotein phosphatase (phosphotyrosine), phosphotyrosine phosphatase 1B, phosphotyrosine histone phosphatase, phosphotyrosine phosphatase, phosphotyrosine protein phosphatase, phosphotyrosylprotein phosphatase, PPT-phosphatase, protein tyrosine phosphatase xi, protein phosphotyrosine phosphatase, PTP-phosphatase, PTP-SH2beta, PTP1C, PTP1D, PTP2C, PTP36, PtpA, PTPase, PTPgamma, PTPMEG, PTPN6, PTPP, PTPPase, PTPxi/RPTPbeta, RPTPalpha, SH-PTP1, SH-PTP2, SH-PTP3, SHP, Syp, tyrosine O-phosphate phosphatase, tyrosylprotein phosphatase, [phosphotyrosine]protein phosphatase, acid phosphatase, Stp1, dual specificity phosphatase, kinase associated phosphatase, protein phosphatase 2A, PPase, Pgp, Protein phosphatase 1B, Low molecular weight phosphotyrosine protein phosphatase, 70Z-SHP, Brain-derived phosphatase, BVP, CD148 antigen, CD45 antigen, Cdc25-like protein, CDK2-associated dual specificity phosphatase, Ch-1PTPase, CPTP1, DLAR, Dual specificity phosphatase Cdc25A, Dual specificity phosphatase Cdc25B, Dual specificity phosphatase Cdc25C, Dual specificity protein phosphatase hVH1, Dual specificity protein phosphatase hVH2, Dual specificity protein phosphatase hVH3, Dual specificity protein phosphatase PYST1, Dual specificity protein phosphatase PYST2, Dual specificity protein phosphatase VHR, Dual-specificity tyrosine phosphatase TS-DSP6, Dual-specificity tyrosine phosphatase YVH1, ES cell phosphatase, Hematopoietic cell protein-tyrosine phosphatase, Hematopoietic cell protein-tyrosine phosphatase 70Z-PEP, Hematopoietic protein-tyrosine phosphatase, HEPTP, HPTP beta-like tyrosine phosphatase, HPTP eta, hPTPE1, ICAAR, Islet cell autoantigen related protein, L-CA, Late protein H1, LCA-related phosphatase, Leukocyte antigen related, Low molecular weight cytosolic acid phosphatase, Lymphoid phosphatase, LyP, M1851, MAP-kinase phosphatase CPG21, MEG, Mitosis initiation protein, Mitosis initiation protein MIH1, Mitotic inducer homolog, MKP-1 like protein tyrosine phosphatase, MPTP, MPTP-PEST, NC-PTPCOM1, Neural-specific protein-tyrosine phosphatase, ORF5, OST-PTP, P19-PTP, P80, PC12-PTP1, Phogrin, Phosphacan, Phosphotyrosine phosphatase 13, Protein tyrosine phosphatase-NP, Protein-protein-tyrosine phosphatase HA2, Protein-tyrosine phosphatase 1B, Protein-tyrosine phosphatase 1C, Protein-tyrosine phosphatase 1E, Protein-tyrosine phosphatase 2C, Protein-tyrosine phosphatase 2E, Protein-tyrosine phosphatase 3CH134, Protein-tyrosine phosphatase CL100, Protein-tyrosine phosphatase D1, Protein-tyrosine phosphatase ERP, Protein-tyrosine phosphatase G1, Protein-tyrosine phosphatase H1, Protein-tyrosine phosphatase LC-PTP, Protein-tyrosine phosphatase MEG1, Protein-tyrosine phosphatase MEG2, Protein-tyrosine phosphatase P19, Protein-tyrosine phosphatase PCPTP1, Protein-tyrosine phosphatase pez, Protein-tyrosine phosphatase PTP-RL10, Protein-tyrosine phosphatase PTP36, Protein-tyrosine phosphatase PTPL1, Protein-tyrosine phosphatase striatum-enriched, Protein-tyrosine phosphatase SYP, Protein-tyrosine-phosphatase SL, Protein-tyrosine-phosphate phosphohydrolase, PTP IA-2beta, PTP-1B, PTP-1C, PTP-1D, PTP-2C, PTP-BAS, PTP-E1, PTP-H1, PTP-HA2, PTP-NP, PTPase YVH1, PTPase-MEG1, PTPase-MEG2, PTPG1, PTPNE6, PY protein phosphatase, R-PTP-alpha, R-PTP-beta, R-PTP-delta, R-PTP-epsilon, R-PTP-eta, R-PTP-gamma, R-PTP-kappa, R-PTP-mu, R-PTP-zeta, Receptor-linked protein-tyrosine phosphatase 10D, Receptor-linked protein-tyrosine phosphatase 99A, RNA/RNP complex-intereracting phosphatase, ROL B protein, Small tyrosine phosphatase, Small, acidic phosphotyrosine protein phosphatase, STEP, String protein, T-cell protein-tyrosine phosphatase, T-DSP11, T200, TCPTP, Testis-and skeletal-muscle-specific DSP, Tyrosine phosphatase CBPTP, PTK, LAR, SAP1, PTPB1, PTPH1, SHP-1, PtpB, MPtpA, MPtpB, PTP-MEG2, PTEN, PPM, Fap1, PP2A, IF2, RIP1, receptor protein tyrosine phosphatase {kappa}, RPTPkappa, YwlE, YwqE, Receptor-type protein-tyrosine phosphatase-kappa, protein tyrosine phosphatase alpha, protein tyrosine phosphatase ny, PRL-3, CAPTPase, PTPN22, LmACR2, PRL-1, PTP1B, MSP, PTP-like phytase, histidine acid phosphatase, phosphotyrosine-specific PP, PTP, protein tyrosine phosphatase, PTPN1, PTPN2, PTP-PEST, PTPN12, PTPN9, striatal-enriched PTP, PTPN5, PTPN7, PTPRR, Cdc25B phosphatase, dual-specificity phosphatase, YopH, Cdc25 phosphatase, Cdc25A, Cdc25B, Cdc25C, T cell protein tyrosine phosphatase, TC PTP, phosphatase of regenerating liver-3, receptor protein tyrosine phosphatase rho, RPTPrho/PTPRT, R2B phosphatase, receptor-type protein tyrosine phosphatase J, PTPRJ, protein tyrosine phosphatase 1B, dual specificity protein phosphatase, protein tyrosine phosphatase-1B, protein-tyrosine phosphatase, PTP1, Pmp1p, Pyp1p, Pyp2p, protein tyrosine phosphatase epsilon, PTP epsilon, protein of regenerating liver-related protein tyrosine phosphatase, PRL-related protein tyrosine phosphatase, PRL, tyrosine phosphatase epsilon, tyrosine phosphatase alpha, PTPalpha, PTPepsilon, protein tyrosine phosphatase sigma, PTPsigma, receptor protein tyrosine phosphatase, RPTP, dual-specificity (Thr/Tyr) MAPK protein phosphatase, MKP, MKP-4, MKP-5, MKP-7, MKP-X, MKP-3, MKP-2, MKP-1, lymphoid-specific tyrosine phosphatase, receptor protein tyrosine phosphatase T, PTPRT, DSP, dual-specificity protein phosphatase, TMDP, testis- and skeletal-muscle-specific dual specificity protein phosphatase, testis- and skeletal-muscle-specific DSP, acid tyrosine phosphatase, VHR, MAP kinase phosphatase, mitogen-activated protein kinase phosphatase, MKP5-C, vaccinia H1-related PTP, MAPK-specific tyrosine phosphatase, mitogen-activated protein kinase-specific tyrosine phosphatase, tyrosine-specific MAPK phosphatase, kinase interaction motif-containing protein tyrosine phosphatases, KIM-containing PTP, PCPTP1, PTPBR7, PTPPBSgamma, DSP18, dual-specificity protein tyrosine phosphatase 18, protein tyrosine phosphatase beta, PTPbeta, HPTPbeta-CD, protein tyrosine phosphatase eta, PTPeta, PTPetaCD, HAP, acid phosphatase ortholog, SHP-2, PTPN11, PrpA, IF1, TC-PTPase ´, RPTPepsilon, PTPepsilonM, cyt-PTPepsilon, PTPepsilonC, p67 PTPepsilon, p65 PTPepsilon, PTPRO, PTP-oc, GLEPP-1, RPTP-BK, PTP-U2, Cryp-2, PTPRO-FL, PTP-F, PTPROt, PTPRO, truncated, Src homology 2 domain-containing phosphatase-1, striatal enriched protein tyrosine phosphatase, STEP61, STEP46, STEP33, tyrosine phosphatase, Scr homology 2-containing tyrosine phosphatase, low molecular weight-PTP, SH2 domain-containing tyrosine phosphatase-1, SH2 domain-containing tyrosine phosphatase-2, SHP1, PTPN4, hematopoietic tyrosine phosphatase, KIM-PTP, kinase interaction motif phosphatase, PTPN13, PTPBAS, PTPN14, BDP, PTPN20 variant 15, TypPT, PTPN21, PTPD1, PTPN23, HD-PTP, PTPRA, PTPRB, VE-PTP, PTPRC, PTPRD, RPTPdelta, PTPRE, PTPRF, PTPRG, RPTPgamma, PTPRH, DEP-1, PTPRK, PTPRM, RPTPmu, PTPRN2, IA-2beta, PTPRN, IA-2, GLEPP1, PTPRQ, PTPS31, PTPRS, RPTPsigma, RPTPrho, PTPRU, RPTPlambda, PTPRV, PTPRZ, RPTPzeta, cold-active protein tyrosine phosphatase, SHP2, protein-tyrosine phosphatase alpha, protein tyrosine phosphatase-BL, PTP-BL, FAP-1, PTPL1, PTP1e, protein tyrosine phosphatase-H2, PTP-H2, Src homology-2 domain containing protein tyrosine phosphatase-2, Src homology-2 domain containing protein tyrosine phosphatase-1, dPTP61F, alpha-PTP-PEST, SPH-1, SPH-2, Src homology region 2 domain-containing phosphatase 1, PTP-eta, CD148, hematopoietic protein tyrosine phosphatase, PTPN4/PTP-MEG1, protein Tyr phosphatase, PTP-SL, PTPPBSgamma-37, PTPPBSgamma-42, PTPN3, MKP1, mitogen-activated protein kinase phosphatase-1, leukocyte common antigen-related, Siw14, protein tyrosine phosphatase SHP-1, T-cell protein tyrosine phosphatase, CD45 protein tyrosine phosphatase, leucocyte common antigen-related protein tyrosine phosphatase, protein tyrosine phosphatase H1, TCPTP/TC45, non-receptor protein tyrosine phosphatase, chick retinal tyrosine phosphatase-2, CRYP-2/PTPRO, CRYP-2/receptor-type tyrosine-protein phosphatase O, p52shc, p66shc, protein tyrosine phosphatase-2, protein tyrosine phosphatase B, PTPRZ1, protein tyrosine phosphatase, receptor-type, Z polypeptide 1, low-molecular-weight protein tyrosine phosphatase, T-cell PTP, low molecular weight protein tyrosine phosphatase, PTP3, ED-Eya2, cysteine-dependent protein tyrosine phosphatase, PTP 1B, Protein tyrosine phosphatase receptor-type T, tyrosine phosphatase Src homology region 2 domain-containing phosphatase 1, TcPTP1, PTEN phosphoprotein phosphatase, protein tyrosine phosphatase A, SynPTP, Saci-PTP, Saci0545, protein tyrosine phosphatase-PEST, low molecular weight protein-tyrosine phosphatase A, striatal-enriched protein-tyrosine phosphatase, protein tyrosine phosphatase, non-receptor type 1, reductant-inhibited PTPase1, PTPLP, Bd1204, PEST, TC48, histidine domain-protein tyrosine phosphatase, pphA, Prp1, dual specificity protein phosphatase 3, DUSP, TK0241, SP-PTP, SPy_0039, SPy_0036, AUM, VHZ, dual specificity protein phosphatase 23, low molecular mass dual specificity phosphatase 3, LDP-3, EhPRL, DEP-1 phosphatase, density-enhanced phosphatase-1, LmPRL-1, LMJF_16_0230, Spd1837, SPD_1837, LMWPTP, Tk-PTP, tyrosine-protein phosphatase non-receptor type 22, receptor PTPepsilon, acid phosphatase activity, probable low molecular weight protein-tyrosine-phosphatase, receptor protein tyrosine phosphatase isoform delta, PTPRdelta, receptor protein tyrosine phosphatase isoform omega, PTPRomega, receptor-type tyrosine-protein phosphatase R, CQMa102 phosphatase, insulinoma associated protein tyrosine phosphatase 2, tyrosine phosphatase IA-2, IA-2A, selective striatal enriched protein phosphatase, tyrosine-protein phosphatase non-receptor type 5, Bmptp-h, protein tyrosine phosphatase N12, tyrosine-protein phosphatase, specific protein-tyrosine phosphatase, tyrosine phosphatase-1B, orphan protein tyrosine phosphatase, low-molecular weight PTPase, LMW PTPase, N3PTP, protein tyrosine phosphatase N3, PTP1N13, His domain protein tyrosine phosphatase, PTP1N21, osteoclastic protein-tyrosine phosphatase, TpbA, EpsB, Wzb, low molecular weight protein-tyrosine-phosphatase, Lpt1, PGN_1525, Slr0328
BRENDA pathways: degradation of aromatic, nitrogen containing compounds; serine metabolism
KEGG pathways: Aminobenzoate degradation; Biosynthesis of secondary metabolites; Glycine, serine and threonine metabolism; Methane metabolism; Microbial metabolism in diverse environments
MetaCyc pathways: L-serine biosynthesis I
Protein in Homo sapiens: studied in [Boivin 1986, Roome 1988, Tonks 1988b, Waheed 1988, Clari 1986, Zhao 1994, Brautigan 1981, Foulkes 1983, Lau 1989, Modesti 1998, Hundt 1997, Gu 1996, Cui 1996, Sorio 1995, Hoppe 1994, Harder 1994, Sugimoto 1993, Pei 1993, Daum 1991, Tonks 1990, Barford 1994, Kolmodin 2001, Yang 2003, Lin 2004, Nam 2005]; studied in [Rouleau 2006, Eswaran 2006a, Jeong 2006a, Eswaran 2006b, Rudolph 2007, Forte 2008, Sohn 2007b, Kochinyan 2007, Iervolino 2006, Seiner 2007, Nascimento 2006, Picha 2007, Chen 2007, Owens 2007, Yu 2007, Zhang 2007, Kim 2007, Korporaal 2009, Bhattacharya 2008, Wimmer-Kleikamp 2008, Kiyan 2008, Tabernero 2008, Xu 2008, Kakazu 2008, Carlucci 2008]; studied in [Welters 2008, Lawrence 2008, Thuong 2008, Allsup 2008, Kunnumakkara 2009, Chabot 2009, Ishino 2008, Choi 2009, Gopishetty 2008, Kwon 2008, Hellmuth 2008, Boivin 2008, Seo 2009a, Yoon 2009, Seo 2009b, Qiu 2009, Ahn 2008, Fukuda 2010, Yuan 2009, Fang 2008, Na 2009, Krishnamurthy 2008, Price 2009, Xi 2008, Bae 2009]; studied in [Rodriguez-Ubreva 2010, Dao 2009, Wang 2010, Zhao 2010, Ren 2011, Chia 2010, Liu 2011, Chen 2010, Ferrari 2011, Wang 2011, Harris 2013, Meng 2013, He 2012, Zhi 2014, Yin 2014, Uddin 2014, Bakke 2015, Tanase 2010]; phosphatase subtype 1A and 1B [Tonks 1988a]; PTPN11 (Q06124) (GenBank, EMBL Data Bank L07527) [Dechert 1984]; PTPN22 (Q9Y2R2) [Cohen 1999]; recombinant protein expressed in various human cell lines [Thompson 2001]; recombinant enzyme [Romsicki 2003a, Qi 2002]; PTPN1 (P18031) (isoforms PTPB1, PTPH1) [Pedersen 2004]; isozyme PTP1B [Xie 2002, Vetter 2000]; two isozymes [Raugei 2002]; classification of subfamilies, overview [Zhang 2001]; isozymes PTP1B, PTPalpha [Peters 2000]; PTPN6 (P29350) (isozyme SHP-1) [Yang 2000]; PTPN1 (P18031) (isoform PTP1B) [Romsicki 2003b, Wiesmann 2004]; PTPRE (Q8TE48) (epsilon isoform) [Wabakken 2002]; isoforms PTP1B, CD45, comercial preparations [Welte 2005]; isoform PTP1B, recombinant enzyme [Park 2004]; PTPN1 (P18031) [Peters 2004, Shim 2005, Zhang 2008a, Bustanji 2009, Maccari 2009, Brandao 2010, Wang 2014, Bellomo 2014, Li 2014, Hjortness 2018, Zhang 2018, Peti 2015, Korntner 2018, Abdjul 2018, Ottana 2017, Hon 2017, Sarabia-Sanchez 2017]; isoform PTP1B [Lee 2006, Moretto 2006]; PTPN1 (P18031) (recombinant enzyme PTP1B) [Puius 1997]; comercial preparation [Na 2006a]; isoforms PTP1B, CD45, PTPalpha, LAR [McCain 2004]; PTPN1 (P18031) (isoforms PTP1B and PTPbeta) [Lund 2004]; transgenic expression in mice muscle [Zabolotny 2004]

References:
[Boivin 1986] Boivin, P.; Galand, C. The human red cell acid phosphatase is a phosphotyrosine protein phosphatase which dephosphorylates the membrane protein band 3 (1986), Biochem. Biophys. Res. Commun., 134, 557-564.
[Roome 1988] Roome, J.; O'Hare, T.; Pilch, P.F.; Brautigan, D.L. Protein phosphotyrosine phosphatase purified from the particulate fraction of human placenta dephosphorylates insulin and growth-factor receptors (1988), Biochem. J., 256, 493-500.
[Tonks 1988a] Tonks, N.K.; Diltz, C.D.; Fischer, E.H. Characterization of the major protein-tyrosine-phosphatases of human placenta (1988), J. Biol. Chem., 263, 6731-6737.
[Tonks 1988b] Tonks, N.K.; Diltz, C.D.; Fischer, E.H. Purification of the major protein-tyrosine-phosphatases of human placenta (1988), J. Biol. Chem., 263, 6722-6730.
[Waheed 1988] Waheed, A.; Laidler, P.M.; Wo, Y.Y.P.; Van Etten, R.L. Purification and physicochemical characterization of a human placental acid phosphatase possessing phosphotyrosyl protein phosphatase activity (1988), Biochemistry, 27, 4265-4273.
[Clari 1986] Clari, G.; Brunati, A.M.; Moret, V. Partial purification and characterization of phosphotyrosyl-protein phosphatase(s) from human erythrocyte cytosol (1986), Biochem. Biophys. Res. Commun., 137, 566-572.
[Zhao 1994] Zhao, Z.; Laroque, R.; Ho, W.T.; Fischer, E.H.; Shen, S.H. Purification and characterization of PTP2C, a widely distributed protein tyrosine phosphatase containing two SH2 domains (1994), J. Biol. Chem., 269, 8780-8785.
[Brautigan 1981] Brautigan, D.L.; Bornstein, P.; Gallis, B. Phosphotyrosyl-protein phosphatase. Specific inhibition by Zn (1981), J. Biol. Chem., 256, 6519-6522.
[Foulkes 1983] Foulkes, J.G. Phosphotyrosyl-protein phosphatases (1983), Curr. Top. Microbiol. Immunol., 107, 163-180.
[Lau 1989] Lau, K.H.W.; Farley, J.R.; Baylink, D.J. Phosphotyrosyl protein phosphatases (1989), Biochem. J., 257, 23-36.
[Modesti 1998] Modesti, A.; Marzocchini, R.; Raugei, G.; Chiti, F.; Sereni, A.; Magherini, F.; Ramponi, G. Cloning, expression and characterization of new human low Mr phosphotyrosine protein phosphatase originating by alternative splicing (1998), FEBS Lett., 431, 111-115.
[Hundt 1997] Hundt, M.; Schmidt, R.E. Functional characterization of receptor-type protein tyrosine phosphatase CD148 (HPTPeta/DEP-1) in Fcgamma receptor IIa signal transduction of human neutrophils (1997), Eur. J. Immunol., 27, 3532-3535.
[Gu 1996] Gu, M.; Majerus, P.W. The properties of the protein tyrosine phosphatase PTPMEG (1996), J. Biol. Chem., 271, 27751-27759.
[Cui 1996] Cui, L.; Yu, W.P.; DeAizpurua, H.J.; Schmidli, R.S.; Pallen, C.J. Cloning and characterization of islet cell antigen-related protein-tyrosine phosphatase (PTP), a novel receptor-like PTP and autoantigen in insulin-dependent diabetis (1996), J. Biol. Chem., 271, 24817-24823.
[Sorio 1995] Sorio, C.; Mendrola, J.; Lou, Z.; LaForgia, S.; Croce, C.M.; Huebner, K. Characterization of the receptor protein tyrosine phosphatase gene product PTPgamma: binding and activation by triphosphorylated nucleotides (1995), Cancer Res., 55, 4855-4864.
[Dechert 1984] Dechert, U.; Adam, M.; Harder, K.W.; Clark-Lewis, I.; Jirik, F. Characterization of protein tyrosine phosphatase SH-PTP2. Study of phosphopeptide substrates and possible regulatory role of SH2 domains (1984), J. Biol. Chem., 269, 5602-5611.
[Hoppe 1994] Hoppe, E.; Berne, P.F.; Stock, D.; Rasmussen, J.S.; Moller, N.P.H. Expression, purification and crystallization of human phosphotyrosine phosphatase 1B (1994), Eur. J. Biochem., 223, 1069-1077.
[Harder 1994] Harder, K.W.; Owen, P.; Wong, L.K.H.; Aebersold, R.; Clark-Lewis, I.; Jirik, F.R. Characterization and kinetic analysis of the intracellular domain of human protein tyrosine phosphatase beta (HPTPbeta) using synthetic phosphopeptides (1994), Biochem. J., 298, 395-401.
[Sugimoto 1993] Sugimoto, S.; Lechleider, R.J.; Shoelson, S.E.; Neel, B.G.; Walsh, C.T. Expression, purification, and characterization of SH2-containing protein tyrosine phosphatase, SH-PTP2 (1993), J. Biol. Chem., 268, 227711-22776.
[Pei 1993] Pei, D.; Neel, B.G.; Walsh, C.T. Overexpression, purification, and characterization of SHPTPa, a src homology 2-containing protein-tyrosine-phosphatase (1993), Proc. Natl. Acad. Sci. USA, 90, 1092-1096.
[Cohen 1999] Cohen, S.; Dadi, H.; Shaoul, E.; Sharfe, N.; Riofam, C.M. Cloning and characterization of a lymphoid-specific inducible human protein tyrosine phosphatase, Lyp (1999), Blood, 93, 2013-2024.
[Daum 1991] Daum, G.; Zander, N.F.; Morse, B.; Hurwitz, D.; Schlessinger, J.; Fischer, E.H. Characterization of a human recombinant receptor-like protein tyrosine phosphatase (1991), J. Biol. Chem., 266, 12211-12215.
[Tonks 1990] Tonks, N.K.; Diltz, C.D.; Fischer, E.H. CD45, an integral membrane protein tyrosine phosphatase. Characterization of enzyme activity (1990), J. Biol. Chem., 256, 10674-10680.
[Barford 1994] Barford, D.; Flint, A.J.; Tonks, N.K. Crystal structure of human protein tyrosine phosphatase 1B (1994), Science, 263, 1397-1404.
[Thompson 2001] Thompson, L.J.; Jiang, J.; Madamanchi, N.; Runge, M.S.; Patterson, C. PTP-epsilon, a tyrosine phosphatase expressed in endothelium, negatively regulates endothelial cell proliferation (2001), Am. J. Physiol., 281, H396-H403.
[Romsicki 2003a] Romsicki, Y.; Kennedy, B.P.; Asante-Appiah, E. Purification and characterization of T cell protein tyrosine phosphatase reveals significant functional homology to protein tyrosine phosphatase-1B (2003), Arch. Biochem. Biophys., 414, 40-50.
[Pedersen 2004] Pedersen, A.K.; Guo, X.L.; Moller, K.B.; Peters, G.H.; Andersen, H.S.; Kastrup, J.S.; Mortensen, S.B.; Iversen, L.F.; Zhang, Z.Y.; Moller, N.P.H. Residue 182 influences the second step of protein-tyrosine phosphatase-mediated catalysis (2004), Biochem. J., 378, 421-433.
[Xie 2002] Xie, L.; Zhang, Y.L.; Zhang, Z.Y. Design and characterization of an improved protein tyrosine phosphatase substrate-trapping mutant (2002), Biochemistry, 41, 4032-4039.
[Raugei 2002] Raugei, G.; Ramponi, G.; Chiarugi, P. Low molecular weight protein tyrosine phosphatases: small, but smart (2002), Cell. Mol. Life Sci., 59, 941-949.
[Zhang 2001] Zhang, Z.Y. Protein tyrosine phosphatases: prospects for therapeutics (2001), Curr. Opin. Chem. Biol., 5, 416-423.
[Kolmodin 2001] Kolmodin, K.; Aqvist, J. The catalytic mechanism of protein tyrosine phosphatases revisited (2001), FEBS Lett., 498, 208-213.
[Peters 2000] Peters, G.H.; Iversen, L.F.; Branner, S.; Andersen, H.S.; Mortensen, S.B.; Olsen, O.H.; Moller, K.B.; Moller, N.P.H. Residue 259 is a key determinant of substrate specificity of protein-tyrosine phosphatases 1B and alpha (2000), J. Biol. Chem., 275, 18201-18209.
[Vetter 2000] Vetter, S.W.; Keng, Y.F.; Lawrence, D.S.; Zhang, Z.Y. Assessment of protein-tyrosine phosphatase 1B substrate specificity using "inverse alanine scanning" (2000), J. Biol. Chem., 275, 2265-2268.
[Yang 2000] Yang, J.; Cheng, Z.; Niu, T.; Liang, X.; Zhao, Z.J.; Zhou, G.W. Structural basis for substrate specificity of protein-tyrosine phosphatase SHP-1 (2000), J. Biol. Chem., 275, 4066-4071.
[Romsicki 2003b] Romsicki, Y.; Scapin, G.; Beaulieu-Audy, V.; Patel, S.; Becker, J.W.; Kennedy, B.P.; Asante-Appiah, E. Functional characterization and crystal structure of the C215D mutant of protein-tyrosine phosphatase-1B (2003), J. Biol. Chem., 278, 29009-29015.
[Yang 2003] Yang, J.; Liu, L.; He, D.; Song, X.; Liang, X.; Zhao, Z.J.; Zhou, G.W. Crystal structure of human protein-tyrosine phosphatase SHP-1 (2003), J. Biol. Chem., 278, 6516-6520.
[Qi 2002] Qi, Y.; Zhao, R.; Cao, H.; Sui, X.; Krantz, S.B.; Zhao, Z.J. Purification and characterization of protein tyrosine phosphatase PTP-MEG2 (2002), J. Cell. Biochem., 86, 79-89.
[Wabakken 2002] Wabakken, T.; Hauge, H.; Funderud, S.; Aasheim, H.C. Characterization, expression and functional aspects of a novel protein tyrosine phosphatase epsilon isoform (2002), Scand. J. Immunol., 56, 276-285.
[Welte 2005] Welte, S.; Baringhaus, K.H.; Schmider, W.; Mueller, G.; Petry, S.; Tennagels, N. 6,8-Difluoro-4-methylumbiliferyl phosphate: a fluorogenic substrate for protein tyrosine phosphatases (2005), Anal. Biochem., 338, 32-38.
[Park 2004] Park, J.; Pei, D. Trans-b-nitrostyrene derivatives as slow-binding inhibitors of protein tyrosine phosphatases (2004), Biochemistry, 43, 15014-15021.
[Peters 2004] Peters, G.H.; Iversen, L.F.; Andersen, H.S.; Moller, N.P.; Olsen, O.H. Residue 259 in protein-tyrosine phosphatase PTP1B and PTPalpha determines the flexibility of glutamine 262 (2004), Biochemistry, 43, 8418-8428.
[Lee 2006] Lee, H.; Xie, L.; Luo, Y.; Lee, S.Y.; Lawrence, D.S.; Wang, X.B.; Sotgia, F.; Lisanti, M.P.; Zhang, Z.Y. Identification of phosphocaveolin-1 as a novel protein tyrosine phosphatase 1B substrate (2006), Biochemistry, 45, 234-240.
[Shim 2005] Shim, Y.S.; Kim, K.C.; Lee, K.A.; Shrestha, S.; Lee, K.H.; Kim, C.K.; Cho, H. Formylchromone derivatives as irreversible and selective inhibitors of human protein tyrosine phosphatase 1B. Kinetic and modeling studies (2005), Bioorg. Med. Chem., 13, 1325-1332.
[Moretto 2006] Moretto, A.F.; Kirincich, S.J.; Xu, W.X.; Smith, M.J.; Wan, Z.K.; Wilson, D.P.; Follows, B.C.; Binnun, E.; Joseph-McCarthy, D.; Foreman, K.; Erbe, D.V.; Zhang, Y.L.; Tam, S.K.; Tam, S.Y.; Lee, J. Bicyclic and tricyclic thiophenes as protein tyrosine phosphatase 1B inhibitors (2006), Bioorg. Med. Chem., 14, 2162-2177.
[Puius 1997] Puius, Y.A.; Zhao, Y.; Sullivan, M.; Lawrence, D.S.; Almo, S.C.; Zhang, Z.Y. Identification of a second aryl phosphate-binding site in protein-tyrosine phosphatase 1B: a paradigm for inhibitor design (1997), Proc. Natl. Acad. Sci. USA, 94, 13420-13425.
[Na 2006a] Na, M.; Oh, W.K.; Kim, Y.H.; Cai, X.F.; Kim, S.; Kim, B.Y.; Ahn, J.S. Inhibition of protein tyrosine phosphatase 1B by diterpenoids isolated from Acanthopanax koreanum (2006), Bioorg. Med. Chem. Lett., 16, 3061-3064.
[McCain 2004] McCain, D.F.; Wu, L.; Nickel, P.; Kassack, M.U.; Kreimeyer, A.; Gagliardi, A.; Collins, D.C.; Zhang, Z.Y. Suramin derivatives as inhibitors and activators of protein-tyrosine phosphatases (2004), J. Biol. Chem., 279, 14713-14725.
[Lund 2004] Lund, I.K.; Andersen, H.S.; Iversen, L.F.; Olsen, O.H.; Moller, K.B.; Pedersen, A.K.; Ge, Y.; Holsworth, D.D.; Newman, M.J.; Axe, F.U.; Moller, N.P. Structure-based design of selective and potent inhibitors of protein-tyrosine phosphatase beta (2004), J. Biol. Chem., 279, 24226-24235.
[Zabolotny 2004] Zabolotny, J.M.; Haj, F.G.; Kim, Y.B.; Kim, H.J.; Shulman, G.I.; Kim, J.K.; Neel, B.G.; Kahn, B.B. Transgenic overexpression of protein-tyrosine phosphatase 1B in muscle causes insulin resistance, but overexpression with leukocyte antigen-related phosphatase does not additively impair insulin action (2004), J. Biol. Chem., 279, 24844-24851.
[Lin 2004] Lin, S.Y.; Raval, S.; Zhang, Z.; Deverill, M.; Siminovitch, K.A.; Branch, D.R.; Haimovich, B. The protein-tyrosine phosphatase SHP-1 regulates the phosphorylation of alpha-actinin (2004), J. Biol. Chem., 279, 25755-25764.
[Nam 2005] Nam, H.J.; Poy, F.; Saito, H.; Frederick, C.A. Structural basis for the function and regulation of the receptor protein tyrosine phosphatase CD45 (2005), J. Exp. Med., 201, 441-452.
[Rouleau 2006] Rouleau, C.; Roy, A.; St Martin, T.; Dufault, M.R.; Boutin, P.; Liu, D.; Zhang, M.; Puorro-Radzwill, K.; Rulli, L.; Reczek, D.; Bagley, R.; Byrne, A.; Weber, W.; Roberts, B.; Klinger, K.; Brondyk, W.; Nacht, M.; Madden, S.; Burrier, R.; Shankara, S.; Teicher, B.A. Protein tyrosine phosphatase PRL-3 in malignant cells and endothelial cells: expression and function (2006), Mol. Cancer Ther., 5, 219-229.
[Wiesmann 2004] Wiesmann, C.; Barr, K.J.; Kung, J.; Zhu, J.; Erlanson, D.A.; Shen, W.; Fahr, B.J.; Zhong, M.; Taylor, L.; Randal, M.; McDowell, R.S.; Hansen, S.K. Allosteric inhibition of protein tyrosine phosphatase 1B (2004), Nat. Struct. Mol. Biol., 11, 730-737.
[Eswaran 2006a] Eswaran, J.; Debreczeni, J.E.; Longman, E.; Barr, A.J.; Knapp, S. The crystal structure of human receptor protein tyrosine phosphatase kappa phosphatase domain 1 (2006), Protein Sci., 15, 1500-1505.
[Jeong 2006a] Jeong, D.G.; Cho, Y.H.; Yoon, T.S.; Kim, J.H.; Son, J.H.; Ryu, S.E.; Kim, S.J. Structure of human DSP18, a member of the dual-specificity protein tyrosine phosphatase family (2006), Acta Crystallogr. Sect. D, 62, 582-588.
[Eswaran 2006b] Eswaran, J.; von Kries, J.P.; Marsden, B.; Longman, E.; Debreczeni, J.E.; Ugochukwu, E.; Turnbull, A.; Lee, W.H.; Knapp, S.; Barr, A.J. Crystal structures and inhibitor identification for PTPN5, PTPRR and PTPN7: a family of human MAPK-specific protein tyrosine phosphatases (2006), Biochem. J., 395, 483-491.
[Rudolph 2007] Rudolph, J. Cdc25 phosphatases: structure, specificity, and mechanism (2007), Biochemistry, 46, 3595-3604.
[Forte 2008] Forte, E.; Orsatti, L.; Talamo, F.; Barbato, G.; De Francesco, R.; Tomei, L. Ezrin is a specific and direct target of protein tyrosine phosphatase PRL-3 (2008), Biochim. Biophys. Acta, 1783, 334-344.
[Sohn 2007b] Sohn, J.; Rudolph, J. Temperature dependence of binding and catalysis for the Cdc25B phosphatase (2007), Biophys. Chem., 125, 549-555.
[Kochinyan 2007] Kochinyan, S.; Sun, L.; Ghosh, I.; Barshevsky, T.; Xu, J.; Xu, M.Q. Use of intein-mediated phosphoprotein arrays to study substrate specificity of protein phosphatases (2007), Biotechniques, 42, 63-69.
[Iervolino 2006] Iervolino, A.; Iuliano, R.; Trapasso, F.; Viglietto, G.; Melillo, R.M.; Carlomagno, F.; Santoro, M.; Fusco, A. The receptor-type protein tyrosine phosphatase J antagonizes the biochemical and biological effects of RET-derived oncoproteins (2006), Cancer Res., 66, 6280-6287.
[Seiner 2007] Seiner, D.R.; LaButti, J.N.; Gates, K.S. Kinetics and mechanism of protein tyrosine phosphatase 1B inactivation by acrolein (2007), Chem. Res. Toxicol., 20, 1315-1320.
[Nascimento 2006] Nascimento, M.; Zhang, W.W.; Ghosh, A.; Houston, D.R.; Berghuis, A.M.; Olivier, M.; Matlashewski, G. Identification and characterization of a protein-tyrosine phosphatase in Leishmania: Involvement in virulence (2006), J. Biol. Chem., 281, 36257-36268.
[Picha 2007] Picha, K.M.; Patel, S.S.; Mandiyan, S.; Koehn, J.; Wennogle, L.P. The role of the C-terminal domain of protein tyrosine phosphatase-1B in phosphatase activity and substrate binding (2007), J. Biol. Chem., 282, 2911-2917.
[Chen 2007] Chen, Y.; Xu, Y.; Bao, Q.; Xing, Y.; Li, Z.; Lin, Z.; Stock, J.B.; Jeffrey, P.D.; Shi, Y. Structural and biochemical insights into the regulation of protein phosphatase 2A by small t antigen of SV40 (2007), Nat. Struct. Mol. Biol., 14, 527-534.
[Owens 2007] Owens, D.M.; Keyse, S.M. Differential regulation of MAP kinase signalling by dual-specificity protein phosphatases (2007), Oncogene, 26, 3203-3213.
[Yu 2007] Yu, X.; Sun, J.P.; He, Y.; Guo, X.; Liu, S.; Zhou, B.; Hudmon, A.; Zhang, Z.Y. Structure, inhibitor, and regulatory mechanism of Lyp, a lymphoid-specific tyrosine phosphatase implicated in autoimmune diseases (2007), Proc. Natl. Acad. Sci. USA, 104, 19767-19772.
[Zhang 2007] Zhang, X.; Guo, A.; Yu, J.; Possemato, A.; Chen, Y.; Zheng, W.; Polakiewicz, R.D.; Kinzler, K.W.; Vogelstein, B.; Velculescu, V.E.; Wang, Z.J. Identification of STAT3 as a substrate of receptor protein tyrosine phosphatase T (2007), Proc. Natl. Acad. Sci. USA, 104, 4060-4064.
[Kim 2007] Kim, S.J.; Jeong, D.G.; Yoon, T.S.; Son, J.H.; Cho, S.K.; Ryu, S.E.; Kim, J.H. Crystal structure of human TMDP, a testis-specific dual specificity protein phosphatase: implications for substrate specificity (2007), Proteins, 66, 239-245.
[Korporaal 2009] Korporaal, S.J.; Koekman, C.A.; Verhoef, S.; van der Wal, D.E.; Bezemer, M.; Van Eck, M.; Akkerman, J.W. Downregulation of platelet responsiveness upon contact with LDL by the protein-tyrosine phosphatases SHP-1 and SHP-2 (2009), Arterioscler. Thromb. Vasc. Biol., 29, 372-379.
[Zhang 2008a] Zhang, X.Y.; Chen, V.L.; Rosen, M.S.; Blair, E.R.; Lone, A.M.; Bishop, A.C. Allele-specific inhibition of divergent protein tyrosine phosphatases with a single small molecule (2008), Bioorg. Med. Chem., 16, 8090-8097.
[Bhattacharya 2008] Bhattacharya, S.; Labutti, J.N.; Seiner, D.R.; Gates, K.S. Oxidative inactivation of protein tyrosine phosphatase 1B by organic hydroperoxides (2008), Bioorg. Med. Chem. Lett., 18, 5856-5859.
[Wimmer-Kleikamp 2008] Wimmer-Kleikamp, S.H.; Nievergall, E.; Gegenbauer, K.; Adikari, S.; Mansour, M.; Yeadon, T.; Boyd, A.W.; Patani, N.R.; Lackmann, M. Elevated protein tyrosine phosphatase activity provokes Eph/ephrin-facilitated adhesion of pre-B leukemia cells (2008), Blood, 112, 721-732.
[Kiyan 2008] Kiyan, J.; Haller, H.; Dumler, I. The tyrosine phosphatase SHP-2 controls urokinase-dependent signaling and functions in human vascular smooth muscle cells (2008), Exp. Cell Res., 315, 1029-1039.
[Tabernero 2008] Tabernero, L.; Aricescu, A.R.; Jones, E.Y.; Szedlacsek, S.E. Protein tyrosine phosphatases: structure-function relationships (2008), FEBS J., 275, 867-882.
[Xu 2008] Xu, D.; Qu, C.K. Protein tyrosine phosphatases in the JAK/STAT pathway (2008), Front. Biosci., 13, 4925-4932.
[Kakazu 2008] Kakazu, A.; Sharma, G.; Bazan, H.E. Association of protein tyrosine phosphatases (PTPs)-1B with c-Met receptor and modulation of corneal epithelial wound healing (2008), Invest. Ophthalmol. Vis. Sci., 49, 2927-2935.
[Carlucci 2008] Carlucci, A.; Gedressi, C.; Lignitto, L.; Nezi, L.; Villa-Moruzzi, E.; Avvedimento, E.V.; Gottesman, M.; Garbi, C.; Feliciello, A. Protein-tyrosine phosphatase PTPD1 regulates focal adhesion kinase autophosphorylation and cell migration (2008), J. Biol. Chem., 283, 10919-10929.
[Welters 2008] Welters, H.J.; Oknianska, A.; Erdmann, K.S.; Ryffel, G.U.; Morgan, N.G. The protein tyrosine phosphatase-BL, modulates pancreatic beta-cell proliferation by interaction with the Wnt signalling pathway (2008), J. Endocrinol., 197, 543-552.
[Lawrence 2008] Lawrence, H.R.; Pireddu, R.; Chen, L.; Luo, Y.; Sung, S.S.; Szymanski, A.M.; Yip, M.L.; Guida, W.C.; Sebti, S.M.; Wu, J.; Lawrence, N.J. Inhibitors of Src homology-2 domain containing protein tyrosine phosphatase-2 (Shp2) based on oxindole scaffolds (2008), J. Med. Chem., 51, 4948-4956.
[Thuong 2008] Thuong, P.T.; Lee, C.H.; Dao, T.T.; Nguyen, P.H.; Kim, W.G.; Lee, S.J.; Oh, W.K. Triterpenoids from the leaves of Diospyros kaki (persimmon) and their inhibitory effects on protein tyrosine phosphatase 1B (2008), J. Nat. Prod., 71, 1775-1778.
[Allsup 2008] Allsup, D.; Harris, R.; Baker, P.; Cawley, J. Protein-tyrosine phosphatase activity maintains the viability of hairy cells and modulates their response to interferon-alpha (2008), Leuk. Lymphoma, 49, 2351-2358.
[Kunnumakkara 2009] Kunnumakkara, A.B.; Nair, A.S.; Sung, B.; Pandey, M.K.; Aggarwal, B.B. Boswellic acid blocks signal transducers and activators of transcription 3 signaling, proliferation, and survival of multiple myeloma via the protein tyrosine phosphatase SHP-1 (2009), Mol. Cancer Res., 7, 118-128.
[Chabot 2009] Chabot, C.; Spring, K.; Gratton, J.P.; Elchebly, M.; Royal, I. New role for the protein tyrosine phosphatase DEP-1 in Akt activation and endothelial cell survival (2009), Mol. Cell. Biol., 29, 241-253.
[Ishino 2008] Ishino, Y.; Zhu, C.; Harris, D.L.; Joyce, N.C. Protein tyrosine phosphatase-1B (PTP1B) helps regulate EGF-induced stimulation of S-phase entry in human corneal endothelial cells (2008), Mol. Vis., 14, 61-70.
[Choi 2009] Choi, J.Y.; Na, M.; Hyun Hwang, I.; Ho Lee, S.; Young Bae, E.; Yeon Kim, B.; Seog Ahn, J. Isolation of betulinic acid, its methyl ester and guaiane sesquiterpenoids with protein tyrosine phosphatase 1B inhibitory activity from the roots of Saussurea lappa C.B.Clarke (2009), Molecules, 14, 266-272.
[Gopishetty 2008] Gopishetty, B.; Ren, L.; Waller, T.M.; Wavreille, A.S.; Lopez, M.; Thakkar, A.; Zhu, J.; Pei, D. Synthesis of 3,5-difluorotyrosine-containing peptides: application in substrate profiling of protein tyrosine phosphatases (2008), Org. Lett., 10, 4605-4608.
[Kwon 2008] Kwon, J.H.; Chang, M.J.; Seo, H.W.; Lee, J.H.; Min, B.S.; Na, M.; Kim, J.C.; Woo, M.H.; Choi, J.S.; Lee, H.K.; Bae, K. Triterpenoids and a sterol from the stem-bark of Styrax japonica and their protein tyrosine phosphatase 1B inhibitory activities (2008), Phytother. Res., 22, 1303-1306.
[Hellmuth 2008] Hellmuth, K.; Grosskopf, S.; Lum, C.T.; Wuertele, M.; Roeder, N.; von Kries, J.P.; Rosario, M.; Rademann, J.; Birchmeier, W. Specific inhibitors of the protein tyrosine phosphatase Shp2 identified by high-throughput docking (2008), Proc. Natl. Acad. Sci. USA, 105, 7275-7280.
[Boivin 2008] Boivin, B.; Zhang, S.; Arbiser, J.L.; Zhang, Z.Y.; Tonks, N.K. A modified cysteinyl-labeling assay reveals reversible oxidation of protein tyrosine phosphatases in angiomyolipoma cells (2008), Proc. Natl. Acad. Sci. USA, 105, 9959-9964.
[Bustanji 2009] Bustanji, Y.; Taha, M.O.; Al-Masri, I.M.; Mohammad, M.K. Docking simulations and in vitro assay unveil potent inhibitory action of papaverine against protein tyrosine phosphatase 1B (2009), Biol. Pharm. Bull., 32, 640-645.
[Seo 2009a] Seo, C.; Sohn, J.H.; Ahn, J.S.; Yim, J.H.; Lee, H.K.; Oh, H. Protein tyrosine phosphatase 1B inhibitory effects of depsidone and pseudodepsidone metabolites from the Antarctic lichen Stereocaulon alpinum (2009), Bioorg. Med. Chem. Lett., 19, 2801-2803.
[Yoon 2009] Yoon, G.; Lee, W.; Kim, S.N.; Cheon, S.H. Inhibitory effect of chalcones and their derivatives from Glycyrrhiza inflata on protein tyrosine phosphatase 1B (2009), Bioorg. Med. Chem. Lett., 19, 5155-5157.
[Seo 2009b] Seo, C.; Sohn, J.H.; Oh, H.; Kim, B.Y.; Ahn, J.S. Isolation of the protein tyrosine phosphatase 1B inhibitory metabolite from the marine-derived fungus Cosmospora sp. SF-5060 (2009), Bioorg. Med. Chem. Lett., 19, 6095-6097.
[Qiu 2009] Qiu, W.W.; Shen, Q.; Yang, F.; Wang, B.; Zou, H.; Li, J.Y.; Li, J.; Tang, J. Synthesis and biological evaluation of heterocyclic ring-substituted maslinic acid derivatives as novel inhibitors of protein tyrosine phosphatase 1B (2009), Bioorg. Med. Chem. Lett., 19, 6618-6622.
[Ahn 2008] Ahn, K.S.; Sethi, G.; Sung, B.; Goel, A.; Ralhan, R.; Aggarwal, B.B. Guggulsterone, a farnesoid X receptor antagonist, inhibits constitutive and inducible STAT3 activation through induction of a protein tyrosine phosphatase SHP-1 (2008), Cancer Res., 68, 4406-4415.
[Maccari 2009] Maccari, R.; Ottana, R.; Ciurleo, R.; Paoli, P.; Manao, G.; Camici, G.; Laggner, C.; Langer, T. Structure-based optimization of benzoic acids as inhibitors of protein tyrosine phosphatase 1B and low molecular weight protein tyrosine phosphatase (2009), ChemMedChem, 4, 957-962.
[Fukuda 2010] Fukuda, S.; Ohta, T.; Sakata, S.; Morinaga, H.; Ito, M.; Nakagawa, Y.; Tanaka, M.; Matsushita, M. Pharmacological profiles of a novel protein tyrosine phosphatase 1B inhibitor, JTT-551 (2010), Diabetes Obes. Metab., 12, 299-306.
[Brandao 2010] Brandao, T.A.; Hengge, A.C.; Johnson, S.J. Insights into the reaction of protein tyrosine phosphatase 1B. Crystal structures for transition-state analogs of both catalytic steps (2010), J. Biol. Chem., 285, 15874-15883.
[Yuan 2009] Yuan, C.; Lu, L.; Gao, X.; Wu, Y.; Guo, M.; Li, Y.; Fu, X.; Zhu, M. Ternary oxovanadium(IV) complexes of ONO-donor Schiff base and polypyridyl derivatives as protein tyrosine phosphatase inhibitors: synthesis, characterization, and biological activities (2009), J. Biol. Inorg. Chem., 14, 841-851.
[Fang 2008] Fang, L.; Zhang, H.; Cui, W.; Ji, M. Studies of the mechanism of selectivity of protein tyrosine phosphatase 1B (PTP1B) bidentate inhibitors using molecular dynamics simulations and free energy calculations (2008), J. Chem. Inf. Model., 48, 2030-2041.
[Na 2009] Na, M.; Kim, B.Y.; Osada, H.; Ahn, J.S. Inhibition of protein tyrosine phosphatase 1B by lupeol and lupenone isolated from Sorbus commixta (2009), J. Enzyme Inhib. Med. Chem., 24, 1056-1059.
[Krishnamurthy 2008] Krishnamurthy, D.; Karver, M.R.; Fiorillo, E.; Orru, V.; Stanford, S.M.; Bottini, N.; Barrios, A.M. Gold(I)-mediated inhibition of protein tyrosine phosphatases: a detailed in vitro and cellular study (2008), J. Med. Chem., 51, 4790-4795.
[Price 2009] Price, K.A.; Caragounis, A.; Paterson, B.M.; Filiz, G.; Volitakis, I.; Masters, C.L.; Barnham, K.J.; Donnelly, P.S.; Crouch, P.J.; White, A.R. Sustained activation of glial cell epidermal growth factor receptor by bis(thiosemicarbazonato) metal complexes is associated with inhibition of protein tyrosine phosphatase activity (2009), J. Med. Chem., 52, 6606-6620.
[Xi 2008] Xi, G.; Shen, X.; Clemmons, D.R. p66shc negatively regulates insulin-like growth factor I signal transduction via inhibition of p52shc binding to Src homology 2 domain-containing protein tyrosine phosphatase substrate-1 leading to impaired growth factor receptor-bound protein-2 membrane (2008), Mol. Endocrinol., 22, 2162-2175.
[Bae 2009] Bae, D.; Camilli, T.C.; Chun, G.; Lal, M.; Wright, K.; OBrien, T.J.; Patierno, S.R.; Ceryak, S. Bypass of hexavalent chromium-induced growth arrest by a protein tyrosine phosphatase inhibitor: enhanced survival and mutagenesis (2009), Mutat. Res., 660, 40-46.
[Rodriguez-Ubreva 2010] Rodriguez-Ubreva, F.J.; Cariaga-Martinez, A.E.; Cortes, M.A.; Romero-De Pablos, M.; Ropero, S.; Lopez-Ruiz, P.; Colas, B. Knockdown of protein tyrosine phosphatase SHP-1 inhibits G1/S progression in prostate cancer cells through the regulation of components of the cell-cycle machinery (2010), Oncogene, 29, 345-355.
[Dao 2009] Dao, T.T.; Nguyen, P.H.; Thuong, P.T.; Kang, K.W.; Na, M.; Ndinteh, D.T.; Mbafor, J.T.; Oh, W.K. Pterocarpans with inhibitory effects on protein tyrosine phosphatase 1B from Erythrina lysistemon Hutch (2009), Phytochemistry, 70, 2053-2057.
[Wang 2010] Wang, V.; Davis, D.A.; Veeranna, R.P.; Haque, M.; Yarchoan, R. Characterization of the activation of protein tyrosine phosphatase, receptor-type, Z polypeptide 1 (PTPRZ1) by hypoxia inducible factor-2 alpha (2010), PLoS ONE, 5, e9641.
[Zhao 2010] Zhao, Y.; Zhang, X.; Guda, K.; Lawrence, E.; Sun, Q.; Watanabe, T.; Iwakura, Y.; Asano, M.; Wei, L.; Yang, Z.; Zheng, W.; Dawson, D.; Willis, J.; Markowitz, S.D.; Satake, M.; Wang, Z. Identification and functional characterization of paxillin as a target of protein tyrosine phosphatase receptor T (2010), Proc. Natl. Acad. Sci. USA, 107, 2592-2597.
[Ren 2011] Ren, L.; Chen, X.; Luechapanichkul, R.; Selner, N.G.; Meyer, T.M.; Wavreille, A.S.; Chan, R.; Iorio, C.; Zhou, X.; Neel, B.G.; Pei, D. Substrate specificity of protein tyrosine phosphatases 1B, RPTPalpha, SHP-1, and SHP-2 (2011), Biochemistry, 50, 2339-2356.
[Chia 2010] Chia, J.Y.; Gajewski, J.E.; Xiao, Y.; Zhu, H.J.; Cheng, H.C. Unique biochemical properties of the protein tyrosine phosphatase activity of PTEN-demonstration of different active site structural requirements for phosphopeptide and phospholipid phosphatase activities of PTEN (2010), Biochim. Biophys. Acta, 1804, 1785-1795.
[Liu 2011] Liu, Z.; Lee, W.; Kim, S.N.; Yoon, G.; Cheon, S.H. Design, synthesis, and evaluation of bromo-retrochalcone derivatives as protein tyrosine phosphatase 1B inhibitors (2011), Bioorg. Med. Chem. Lett., 21, 3755-3758.
[Chen 2010] Chen, V.L.; Bishop, A.C. Chemical rescue of protein tyrosine phosphatase activity (2010), Chem. Commun. (Camb. ), 46, 637-639.
[Ferrari 2011] Ferrari, E.; Tinti, M.; Costa, S.; Corallino, S.; Nardozza, A.P.; Chatraryamontri, A.; Ceol, A.; Cesareni, G.; Castagnoli, L. Identification of new substrates of the protein-tyrosine phosphatase PTP1B by Bayesian integration of proteome evidence (2011), J. Biol. Chem., 286, 4173-4185.
[Wang 2011] Wang, W.; Liu, L.; Song, X.; Mo, Y.; Komma, C.; Bellamy, H.D.; Zhao, Z.J.; Zhou, G.W. Crystal structure of human protein tyrosine phosphatase SHP-1 in the open conformation (2011), J. Cell. Biochem., 112, 2062-2071.
[Harris 2013] Harris, L.K.; Frumm, S.M.; Bishop, A.C. A general assay for monitoring the activities of protein tyrosine phosphatases in living eukaryotic cells (2013), Anal. Biochem., 435, 99-105.
[Meng 2013] Meng, F.G.; Zhang, Z.Y. Redox regulation of protein tyrosine phosphatase activity by hydroxyl radical (2013), Biochim. Biophys. Acta, 1834, 464-469.
[He 2012] He, H.B.; Gao, L.X.; Deng, Q.F.; Ma, W.P.; Tang, C.L.; Qiu, W.W.; Tang, J.; Li, J.Y.; Li, J.; Yang, F. Synthesis and biological evaluation of 4,4-dimethyl lithocholic acid derivatives as novel inhibitors of protein tyrosine phosphatase 1B (2012), Bioorg. Med. Chem. Lett., 22, 7237-7242.
[Wang 2014] Wang, Z.; Liu, Z.; Lee, W.; Kim, S.N.; Yoon, G.; Cheon, S.H. Design, synthesis and docking study of 5-(substituted benzylidene)thiazolidine-2,4-dione derivatives as inhibitors of protein tyrosine phosphatase 1B (2014), Bioorg. Med. Chem. Lett., 24, 3337-3340.
[Zhi 2014] Zhi, Y.; Gao, L.X.; Jin, Y.; Tang, C.L.; Li, J.Y.; Li, J.; Long, Y.Q. 4-Quinolone-3-carboxylic acids as cell-permeable inhibitors of protein tyrosine phosphatase 1B (2014), Bioorg. Med. Chem., 22, 3670-3683.
[Bellomo 2014] Bellomo, E.; Massarotti, A.; Hogstrand, C.; Maret, W. Zinc ions modulate protein tyrosine phosphatase 1B activity (2014), Metallomics, 6, 1229-1239.
[Yin 2014] Yin, J.P.; Tang, C.L.; Gao, L.X.; Ma, W.P.; Li, J.Y.; Li, Y.; Li, J.; Nan, F.J. Design and synthesis of paracaseolide A analogues as selective protein tyrosine phosphatase 1B inhibitors (2014), Org. Biomol. Chem., 12, 3441-3445.
[Uddin 2014] Uddin, M.N.; Sharma, G.; Yang, J.L.; Choi, H.S.; Lim, S.I.; Kang, K.W.; Oh, W.K. Oleanane triterpenes as protein tyrosine phosphatase 1B (PTP1B) inhibitors from Camellia japonica (2014), Phytochemistry, 103, 99-106.
[Li 2014] Li, S.; Zhang, J.; Lu, S.; Huang, W.; Geng, L.; Shen, Q.; Zhang, J. The mechanism of allosteric inhibition of protein tyrosine phosphatase 1B (2014), PLoS ONE, 9, e97668.
[Bakke 2015] Bakke, J.; Haj, F.G. Protein-tyrosine phosphatase 1B substrates and metabolic regulation (2015), Semin. Cell Dev. Biol., 37, 58-65.
[Tanase 2010] Tanase, C.A. Histidine domain-protein tyrosine phosphatase interacts with Grb2 and GrpL (2010), PLoS ONE, 5, e14339.
[Hjortness 2018] Hjortness, M.; Riccardi, L.; Hongdusit, A.; Ruppe, A.; Zhao, M.; Kim, E.; Zwart, P.; Sankaran, B.; Arthanari, H.; Sousa, M.; De Vivo, M.; Fox, J. Abietane-type diterpenoids inhibit protein tyrosine phosphatases by stabilizing an inactive enzyme conformation (2018), Biochemistry, 57, 5886-5896 .
[Zhang 2018] Zhang, L.; Ge, Y.; Song, H.M.; Wang, Q.M.; Zhou, C.H. Design, synthesis of novel azolyl flavonoids and their protein tyrosine Phosphatase-1B inhibitory activities (2018), Bioorg. Chem., 80, 195-203 .
[Peti 2015] Peti, W.; Page, R. Strategies to make protein serine/threonine (PP1, calcineurin) and tyrosine phosphatases (PTP1B) druggable Achieving specificity by targeting substrate and regulatory protein interaction sites (2015), Bioorg. Med. Chem., 23, 2781-2785 .
[Korntner 2018] Korntner, S.; Pomorski, A.; Krezel, A.; Bishop, A.C. Optimized allosteric inhibition of engineered protein tyrosine phosphatases with an expanded palette of biarsenical small molecules (2018), Bioorg. Med. Chem., 26, 2610-2620 .
[Abdjul 2018] Abdjul, D.B.; Yamazaki, H.; Kanno, S.I.; Kirikoshi, R.; Tomizawa, A.; Takahashi, O.; Maarisit, W.; Losung, F.; Rotinsulu, H.; Wewengkang, D.S.; Sumilat, D.A.; Kapojos, M.M.; Namikoshi, M. Absolute structures of wedelolide derivatives and structure-activity relationships of protein tyrosine phosphatase 1B inhibitory ent-kaurene diterpenes from aerial parts of Wedelia spp. collected in Indonesia and Japan (2018), Chem. Pharm. Bull., 66, 682-687 .
[Ottana 2017] Ottana, R.; Paoli, P.; Nass, A.; Lori, G.; Cardile, V.; Adornato, I.; Rotondo, A.; Graziano, A.C.E.; Wolber, G.; Maccari, R. Discovery of 4-[(5-arylidene-4-oxothiazolidin-3-yl)methyl]benzoic acid derivatives active as novel potent allosteric inhibitors of protein tyrosine phosphatase 1B in silico studies and in vitro evaluation as insulinomimetic and anti-inflammatory agents (2017), Eur. J. Med. Chem., 127, 840-858 .
[Hon 2017] Hon, J.; Hwang, M.S.; Charnetzki, M.A.; Rashed, I.J.; Brady, P.B.; Quillin, S.; Makinen, M.W. Kinetic characterization of the inhibition of protein tyrosine phosphatase-1B by vanadyl (VO2+) chelates (2017), J. Biol. Inorg. Chem., 22, 1267-1279 .
[Sarabia-Sanchez 2017] Sarabia-Sanchez, M.J.; Trejo-Soto, P.J.; Velazquez-Lopez, J.M.; Carvente-Garcia, C.; Castillo, R.; Hernandez-Campos, A.; Avitia-Dominguez, C.; Enriquez-Mendiola, D.; Sierra-Campos, E.; Valdez-Solana, M.; Salas-Pacheco, J.M.; Tellez-Valencia, A. Novel mixed-type inhibitors of protein tyrosine phosphatase 1B. Kinetic and computational studies (2017), Molecules, 22, 2262-2278 .